The signal transduction pathways associated with epithelial–mesenchymal transition (EMT)
Colorectal Cancer Stem Cells in the Progression to Liver Metastasis. Carlos A. Gonzalez-Villarreal, et al. Front Oncol. 2020;10:1511. PMC7468493, F1

Schematic of the signal transduction pathways associated with epithelial–mesenchymal transition (EMT). TGFβ and RTK ligands mediate signaling in liver cells, playing pivotal roles as upstream mediators for inflammation, growth, cytoskeletal rearrangement, proliferation, reducing cell–cell adhesion, and metastasis. TGFβ induces the Smad signaling cascade to block E-cadherin, which is a strong blocker of EMT transition. Additionally, both TGF and RTKs can mediate inflammation by inducing SNAL/SNAG and by activating FOXk1 and Cyr61. Hence, inducing EMT via epigenetic changes results in the activation of α-SMA, N-cadherin, vimentin, and fibronectin. Stem cell signature is also further affected as miR-7 works in concert with Twist to block let-7 and activate miR-10b. Because of inflammatory loopback signaling, HIF-1a, along with IL-8, is no longer induced. Through this response, miR-34 is downregulated and miR-200c is upregulated, leading to the activation of ZEB1 (activator of EMT), which then upregulates SMARC4, setting up the pathway for metastasis. Furthermore, ZEB1 activation is responsible for TGFβ, NOTCH, and Wnt/β-catenin pathway activation, which then leads to proliferation.

Candidate Homo sapiens genes, from OCR of the figure and alias matching: BMI1, CPEB2, CDH1, FOXK1, ZEB1, SMARCA4, LGI2, TNF, CTNNB1, CDH2, EGF, HGF
